longiborneol biosynthetic gene cluster (FunBGCs FBGC00617)

Organism: Fusarium graminearum GZ3639
Core enzymes: TC (Tri5)

Genes, in cluster order
- CLM1 (ACY69978.1; 339 aa, +): terpene synthase CLM1

References: PMID 19880637, doi:10.1128/AEM.02017-09